Automatic matches of the figure's words to Homo sapiens gene names (unchecked): QPRT, NAPRT, NMNAT1, NAMPT, NMNAT2, NMNAT3, CD38

Caption: NAD+ biosynthetic and catabolic pathways in mammalian cells. Mammalian cells produce NAD+ via three pathways: the de novo pathway, the Preiss-Handler pathway, and the salvage pathway. NAD+ catabolism is mediated by PARPs, SIRTs, and CD38, which not only regulate NAD+ levels but also generate bioactive metabolites. Abbreviations: Trp, tryptophan; IDO/TDO, indoleamine 2,3-dioxygenase/tryptophan 2,3-dioxygenase; QA, quinolinic acid; QPRT, quinolinic acid phosphoribosyltransferase; NaMN, nicotinic acid mononucleotide; NaAO, nicotinic acid adenine dinucleotide synthetase; NaAD, nicotinic acid adenine dinucleotide; NA, nicotinic acid; NaPRT, nicotinic acid phosphoribosyltransferase; NAM, nicotinamide; NAMPT, nicotinamide phosphoribosyltransferase; NMN, nicotinamide mononucleotide; NMNAT1-3, nicotinamide mononucleotide adenylyltransferases 1-3; PARPs, poly(ADP-ribose) polymerases; CD38, cluster of differentiation 38; SIRTs, sirtuins
Paper: The role of NAD+ metabolic reprogramming in colorectal cancer chemoresistance: mechanistic insights, clinical translation challenges and opportunities. Zhennan Ma, et al. Front Oncol. 2026 May 28;16(NA). PMC13253425, F1
Pathway figure: NAD+ biosynthetic and catabolic pathways in mammalian cells
